Reaction: S-adenosyl-L-homocysteine + an N2-methylguanine1835  in 23S rRNA + H(+) = S-adenosyl-L-methionine + a guanine1835 in 23S rRNA
Mass and charge balanced.
Compounds:
- S-adenosyl-L-homocysteine (MNXM1102167; chebi:57856), C14H20N6O5S, charge 0, SMILES NC1=NC=NC2=C1N=CN2[C@@H]1O[C@H](CSCC[C@H]([NH3+])C(=O)[O-])[C@@H](O)[C@H]1O
- an N2-methylguanine1835  in 23S rRNA (MNXM14404; metacycM:23S-rRNA-N2-methylguanine1835), C11H13N5O11P2*2, charge -2, SMILES [*]OP(=O)([O-])OC[C@H]1O[C@@H](N2C=NC3=C2N=C(NC)NC3=O)[C@H](O)[C@@H]1OP(=O)([O-])O[*]
- H(+) (MNXM1; mnx:PROTON), H, charge 1, SMILES [H+]
- S-adenosyl-L-methionine (MNXM1363767; chebi:59789), C15H23N6O5S, charge 1, SMILES C[S+](CC[C@H]([NH3+])C(=O)[O-])C[C@H]1O[C@@H](N2C=NC3=C2N=CN=C3N)[C@H](O)[C@@H]1O
- a guanine1835 in 23S rRNA (MNXM14396; metacycM:23S-rRNA-guanine-1835), C10H11N5O11P2*2, charge -2, SMILES [*]OP(=O)([O-])OC[C@H]1O[C@@H](N2C=NC3=C2N=C(N)NC3=O)[C@H](O)[C@@H]1OP(=O)([O-])O[*]

The same reaction in each source database:
- MetaCyc: S-adenosyl-L-methionine + a guanine1835 in 23S rRNA => S-adenosyl-L-homocysteine + an N2-methylguanine1835  in 23S rRNA + H+
- ModelSEED: S-Adenosyl-L-methionine + 23S-rRNA-guanine-1835 = S-Adenosyl-homocysteine + H+ + 23S-rRNA-N2-methylguanine1835

Names: ygjO (gene name); 23S rRNA (guanine1835-N2)-methyltransferase; RXN-11635.c; S-adenosyl-L-methionine:23S rRNA (guanine1835-N2)-methyltransferase; ribosomal RNA large subunit methyltransferase G; rlmG (gene name); 23S rRNA (guanine(1835)-N(2))-methyltransferase
EC numbers: 2.1.1.174 (23S rRNA (guanine(1835)-N(2))-methyltransferase)
Source identifiers: MetaCyc RXN-11635, ModelSEED rxn22008
MetaNetX MNXR117059
